DYNLRB2 (Homo sapiens): relations recorded in Comparative Toxicogenomics Database
Pathway Commons computed the links between genes from records about chemicals. Many just mean that two genes share a chemical or a treatment in the cited papers.

DYNLRB2 has its expression controlled by PPARA [PMID 19710929].
DYNLRB2 is affected by Arsenic [PMID 32525701]; CGP 52608 [PMID 28238834]; ivermectin [PMID 32959892]; nickel atom [PMID 24768652, 25583101]; pirinixic acid [PMID 19710929]; silicon dioxide [PMID 25895662]; temozolomide [PMID 31758290]; valproic acid [PMID 27188386, 28001369, 29154799].
DYNLRB2 is in a complex with RORA.